A KEGG ortholog group

Diseases
- Meckel syndrome (H00261)
- Joubert syndrome and related disorders (H00530)

Functional classification
- KEGG Orthology (KO) > Brite Hierarchies > Protein families: signaling and cellular processes > Cilium and associated proteins
- Cilium and associated proteins > Primary cilia and associated proteins > MKS complex

Name of this ortholog: B9 domain-containing protein 1
KEGG ortholog K16744
Symbol: B9D1

Genes in model organisms
- Homo sapiens (human): B9D1
- Mus musculus (house mouse): B9d1
- Drosophila melanogaster (fruit fly): B9d1
- Caenorhabditis elegans (nematode): mksr-1
- Rattus norvegicus (rat): B9d1
- Danio rerio (zebrafish): b9d1

Cross-references
- GO: 0036038

References
- Bialas NJ et al. Functional interactions between the ciliopathy-associated Meckel syndrome 1 (MKS1) protein and two novel MKS1-related (MKSR) proteins. J Cell Sci 122:611-24 (2009) doi:10.1242/jcs.028621
- Dowdle WE et al. Disruption of a ciliary B9 protein complex causes Meckel syndrome. Am J Hum Genet 89:94-110 (2011) doi:10.1016/j.ajhg.2011.06.003
